HSD17B1 (Homo sapiens): relations recorded in HumanCyc
These relations were computed from reaction records, so a cited paper may support only one of the underlying steps.

HSD17B1 catalyses a step that follows the step catalysed by CYP17A1 [PMID 15562394, 15640159, 15666818, 15934942, 16030167, 16054388 and 5 more]; HSD3B1; HSD3B2.
HSD17B1 controls consumption of 17alpha-hydroxyprogesterone.
HSD17B1 controls production of (20S)-17,20-dihydroxypregn-4-en-3-one.